MNXR201964: reaction in the MetaNetX namespace

Reaction: PMF (MNXM01) [side 1] + dADP (MNXM735047) [side 1] + phosphate (MNXM9) [side 2] = PMF (MNXM01) [side 2] + dADP (MNXM735047) [side 2] + phosphate (MNXM9) [side 1]
Mass and charge balanced. Transport between compartments.

The same reaction in each source database:
- Rhea 73695: dADP(out) + phosphate(in) + H(+)(out) = dADP(in) + phosphate(out) + H(+)(in)
